RHEA:25682: L-dihomomethionine + reduced [NADPH--hemoprotein reductase] + O2 = N-hydroxy-L-dihomomethionine + oxidized [NADPH--hemoprotein reductase] + H2O + 2 H(+)

Left side:
- L-dihomomethionine [L-dihomomethionine zwitterion]: CHEBI:134632; formula C7H15NO2S, charge 0; SMILES CSCCCC[C@H]([NH3+])C(=O)[O-]
- reduced [NADPH--hemoprotein reductase]: GENERIC:11964; reactive part FMNH2 (CHEBI:57618)
- O2 [dioxygen]: CHEBI:15379; formula O2, charge 0; SMILES O=O
Right side:
- N-hydroxy-L-dihomomethionine [N-hydroxy-L-dihomomethioninate]: CHEBI:134664; formula C7H14NO3S, charge -1; SMILES CSCCCC[C@H](NO)C(=O)[O-]
- oxidized [NADPH--hemoprotein reductase]: GENERIC:11965; reactive part FMN (CHEBI:58210)
- H2O [water]: CHEBI:15377; formula H2O, charge 0; SMILES O
- 2 x H(+) [hydron]: CHEBI:15378; formula H, charge 1; SMILES [H+]
Reaction SMILES (left to right): CSCCCC[C@H]([NH3+])C(=O)[O-].CC1=C(C)C=C2C(=C1)NC1=C(NC(=O)NC1=O)N2C[C@H](O)[C@H](O)[C@H](O)COP(=O)([O-])[O-].O=O>>CSCCCC[C@H](NO)C(=O)[O-].CC1=C(C)C=C2C(=C1)/N=C1/C(=O)[N-]C(=O)N=C1N2C[C@H](O)[C@H](O)[C@H](O)COP(=O)([O-])[O-].[H]O[H].[H+].[H+]
Status: approved, chemically balanced.
Cross-references: MetaCyc RXN-13017
Comment: RHEA:25682 part-of RHEA:32719
Specific form of: an L-polyhomomethionine + reduced [NADPH--hemoprotein reductase] + O2 = an L-N-hydroxypolyhomomethionine + oxidized [NADPH--hemoprotein reductase] + H2O + 2 H(+) (RHEA:24320)

Literature: PMID:12609033, PMID:11133994
